A drug

Properties
  Formula: C16H18N4O3S
  Exact mass: 346.1100
  Mol weight: 346.41

Efficacy
  Antisecretory (gastric acid), Proton pump inhibitor

Targets
  ATP4

Pathways of the targets
  Collecting duct acid secretion (hsa04966)
  Gastric acid secretion (hsa04971)

Class
  Gastrointestinal agent
  DG01975  Agents for peptic ulcer
  DG01646  Proton pump inhibitor (PPI)

The drug described above: Tenatoprazole (JAN/INN)
KEGG drug D01920
Also called: TU 199

Classification
  Drug groups > Gastrointestinal agent > DG01975  Agents for peptic ulcer > DG01646  Proton pump inhibitor (PPI)
  Target-based classification of drugs > Enzymes > Hydrolases (EC3) > ATPase > ATP4

Comment
  Benzimidazole derivative

Cross-references
  CAS: 113712-98-4
  PubChem: 7848982
  ChEBI: 32191 94379
  LigandBox: D01920
